Regulon: PdxQ regulon
Species: Ralstonia eutropha H16
Database: RegPrecise 3
Biological process: Pyridoxine/pyridoxal homeostasis
Effector: Pyridoxal-5-phosphate
Regulator family: GntR/MocR
Regulator locus tag: H16_B1977
Regulog: PdxQ - Ralstonia
Regulator type: Transcription factor
Size: 2 genes in 1 operons
Method: comparative genomics reconstruction; positions are relative to the first gene's start codon

Regulated operons:
- pdxO2-PF01810. Site: GACTGGCCCAT-(13)-AACCGGACCTT-(4)-TTGTGCCAGTT at -94 (score 14.3). Genes: pdxO2 (H16_B1978): Pyridoxamine 5'-phosphate oxidase-related, FMN-binding; PF01810 (H16_B1979): Lysine-type exporter protein (LYSE/YGGA).
